# DAPK1 - calmodulin complex
Organism: Homo sapiens
Complex Portal accession: CPX-102
Also called: Death-associated protein kinase 1 - calmodulin complex
Assembly: Heterodimer

A serine/threonine protein kinase complex involved in cell survival, apoptosis and autophagic cell death pathways. DAPK1 is activated by dephosphorylation of Ser-308 and calcium-calmodulin binding. Complex activity is regulated via various phosphorylation sites, two of which (Ser-298 and Ser-308) are located on the autoregulatory domain (ARD) of DAPK1.

Properties: Interface of DAPK-CaM complex is almost 2000 A. Ca2+ is required for kinase activity.

Gene Ontology: calmodulin-dependent protein kinase activity (GO:0004683); protein serine/threonine kinase activity (GO:0004674); ATP binding (GO:0005524); regulation of response to tumor cell (GO:0002834); positive regulation of autophagic cell death (GO:1904094); positive regulation of apoptotic process (GO:0043065); DAPK1 - calmodulin complex (GO:1990722)

Components:
calcium(2+) (CHEBI:29108), 1 copy
DAPK1 (Death-associated protein kinase 1, UniProt P53355), 1 copy
one of CALM1 (Calmodulin-1, UniProt P0DP23), CALM2 (Calmodulin-2, UniProt P0DP24), CALM3 (Calmodulin-3, UniProt P0DP25), 1 copy

Disease: Marker of certain types of cancer.
EC: 2.7.11.1
PDB structures: 2x0g, 2y4v, 1yr5
Evidence: physical interaction evidence used in manual assertion (ECO:0000353); intact:EBI-9828233